References for The Short Chain Amide and Urea Porin (SAP) Family (TC 1.B.16)

Jahan, M.I., P. Juengwiwattanakitti, Y. Izu, R. Tobe, T. Imai, and H. Mihara. (2019). Selenite uptake by outer membrane porin ExtI and its involvement in the subcellular localization of rhodanese-like lipoprotein ExtH in Geobacter sulfurreducens. Biochem. Biophys. Res. Commun. 516: 474-479.
Jahan, M.I., R. Tobe, and H. Mihara. (2018). Characterization of a Novel Porin-Like Protein, ExtI, from Geobacter sulfurreducens and Its Implication in the Reduction of Selenite and Tellurite. Int J Mol Sci 19:.
Mills, J., N.R. Wyborn, J.A. Greenwood, S.G. Williams, and C.W. Jones. (1997). An outer-membrane porin inducible by short-chain amides and urea in the methylotrophic bacterium Methylophilus methylotrophus. Microbiology 143: 2373-2379.